A drug group

Class
  Cardiovascular agent
  DG01466  Adrenergic receptor antagonist
  DG01464  beta-Adrenergic receptor antagonist (Beta blocker)
  DG01461  beta1-Adrenergic receptor antagonist
  DG01653  Antiarrhythmics
  DG01806  Class II antiarrhythmic agent
  DG03231  Antihypertensive

This drug group is Bisoprolol.
KEGG drug group DG00316

Members
  D02342  Bisoprolol (JAN/USAN/INN)  <JP>
  D00634  Bisoprolol fumarate (JP18/USP)  <JP/US>

Comment
  ATC code: C07AB07
